ZAP1 (SGD:S000003592)
Organism: Saccharomyces cerevisiae S288C
Type: Gene Ontology causal activity model

Annotated activities:
- ZAP1 has DNA-binding transcription factor activity, RNA polymerase II-specific; input PAH1; part of cellular response to zinc ion starvation [direct assay: PMID 22128164]
- ZAP1 has RNA polymerase II transcription regulatory region sequence-specific DNA binding [direct assay: PMID 9786867]
- ZAP1 acts in regulation of transcription by RNA polymerase II (part of cellular response to zinc ion starvation; input ZRT1) [mutant phenotype: PMID 9271382, PMID 9786867]
- ZAP1 acts in regulation of transcription by RNA polymerase II (part of cellular response to zinc ion starvation; input ZRT2) [mutant phenotype: PMID 9271382, PMID 9786867]
- ZAP1 acts in positive regulation of transcription by RNA polymerase II (part of cellular response to zinc ion starvation; input PAH1) [direct assay: PMID 22128164]
- ZAP1 acts in regulation of transcription by RNA polymerase II (part of cellular response to zinc ion starvation; input ZAP1) [mutant phenotype: PMID 9786867]
- ZAP1 acts in positive regulation of transcription by RNA polymerase II (part of cellular response to zinc ion starvation; input FET4) [mutant phenotype: PMID 12095998]
- ZAP1 has zinc ion binding [automatically integrated combinatorial: PMID 30358795]
Other statements:
- ZAP1 (located in nucleus) [direct assay: PMID 10899124]